MNXR196877: reaction in the MetaNetX namespace

Reaction: 3beta-hydroxy-9beta-pimara-7,15-diene-19,6beta-olide (MNXM1368803) = 6beta-hydroxy-syn-pimaradiene (MNXM147870)
Not balanced or not checked.

The same reaction in each source database:
- MetaCyc RXN-15453: 6beta-hydroxy-syn-pimaradiene => 3beta-hydroxy-9beta-pimara-7,15-diene-19,6beta-olide
